Porphyrin and chlorophyll metabolism in an organism that the file does not name
Subsystem of OptFlux repository model iRsp1095, a genome-scale metabolic model of an organism that the file does not name. It holds 59 reactions.

reaction | equation | compartment | EC | gene rule | PMID
RXN0621: 5-aminolevulinate synthase | Succinyl-CoA + H + Glycine → 5-Aminolevulinate + CO2 + CoA | cytosol | - | - | -
RXN0629: delta-aminolevulinic acid dehydratase | 2 5-Aminolevulinate ⇌ H + Porphobilinogen + 2 H2O | cytosol | - | - | -
RXN0633: porphobilinogen deaminase | 4 Porphobilinogen + H2O → 4 NH3 + Hydroxymethylbilane | cytosol | - | - | -
RXN0638: hypothetical protein | Hydroxymethylbilane ⇌ UroporphyrinogenIII + H2O | cytosol | - | - | -
RXN0622: uroporphyrinogen decarboxylase | 4 H + UroporphyrinogenIII ⇌ CoproporphyrinogenIII + 4 CO2 | cytosol | - | - | -
RXN0630: coproporphyrinogen III oxidase | CoproporphyrinogenIII + 2 H + Oxygen → ProtoporphyrinogenIX + 2 H2O + 2 CO2 | cytosol | - | - | -
RXN0661 | ProtoporphyrinogenIX + 3 Oxygen → 3 H2O2 + Protoporphyrin | cytosol | - | - | -
RXN0623: magnesium chelatase | Magnesium + Protoporphyrin + H2O + ATP ⇌ 2 H + Magnesiumprotoporphyrin + Orthophosphate + ADP | cytosol | - | - | -
RXN0662: Mg-protoporphyrin IX methyl transferase | S-Adenosyl-L-methionine + Magnesiumprotoporphyrin ⇌ S-Adenosyl-L-homocysteine + Magnesiumprotoporphyrinmonomethylester | cytosol | - | - | -
RXN0644: precorrin 6A synthase | Precorrin6X + H + S-Adenosyl-L-homocysteine + Acetate ⇌ S-Adenosyl-L-methionine + H2O + Precorrin5 | cytosol | - | - | -
RXN0631: coproporphyrinogen III oxidase | 2 S-Adenosyl-L-methionine + CoproporphyrinogenIII + 2 H → 2 5'-Deoxyadenosine + ProtoporphyrinogenIX + 2 L-Methionine + 2 CO2 | cytosol | - | - | -
RXN1445 | ProtoporphyrinogenIX + FAD ⇌ Protoporphyrin + 4 H + FADH2 | cytosol | - | - | -
RXN0632: ferrochelatase | Fe2 + Protoporphyrin ⇌ Heme + 2 H | cytosol | - | - | -
RXN0634: protoheme IX farnesyltransferase | Heme + trans,trans-Farnesyldiphosphate + H2O ⇌ Diphosphate + HemeO | cytosol | - | - | -
RXN0636: putative cytochrome oxidase assembly factor | HemeO + Oxygen ⇌ H2O + HemeA | cytosol | - | - | -
RXN0643: precorrin-4 C11-methyltransferase | S-Adenosyl-L-methionine + Precorrin4 ⇌ S-Adenosyl-L-homocysteine + Precorrin5 | cytosol | - | - | -
RXN0642: precorrin-3 methyltransferase | Precorrin3B + S-Adenosyl-L-methionine ⇌ H + S-Adenosyl-L-homocysteine + Precorrin4 | cytosol | - | - | -
RXN0641: precorrin-2 C20-methyltransferase | Precorrin2 + S-Adenosyl-L-methionine ⇌ Precorrin3A + S-Adenosyl-L-homocysteine | cytosol | - | - | -
RXN0640: uroporphyrin-III C-methyltransferase | 2 S-Adenosyl-L-methionine + H + UroporphyrinogenIII ⇌ Precorrin2 + 2 S-Adenosyl-L-homocysteine | cytosol | - | - | -
RXN0646: putative precorrin-6y C5,15-methyltransferase | Precorrin6Y + 2 S-Adenosyl-L-methionine ⇌ H + 2 S-Adenosyl-L-homocysteine + Precorrin8X + CO2 | cytosol | - | - | -
RXN0647: precorrin-8X methylmutase | H + Precorrin8X ⇌ Hydrogenobyrinate | cytosol | - | - | -
RXN0648: cobyrinic acid a,c-diamide synthase | Hydrogenobyrinate + 2 L-Glutamine + 2 H2O + 2 ATP ⇌ Hydrogenobyrinatea,cdiamide + 2 H + 2 Orthophosphate + 2 L-Glutamate + 2 ADP | cytosol | - | - | -
RXN0652: cobyric acid synthase | 4 L-Glutamine + Adenosylcobyrinatea,cdiamide + 4 H2O + 4 ATP ⇌ Adenosylcobyrinatehexaamide + 3 H + 4 Orthophosphate + 4 L-Glutamate + 4 ADP | cytosol | - | - | -
RXN0654: adenosylcobinamide-phosphate synthase | Adenosylcobyrinatehexaamide + ATP + (R)-1-Aminopropan-2-ol → Adenosylcobinamide + Orthophosphate + ADP | cytosol | - | - | -
RXN0656: adenosylcobinamide kinase | Adenosylcobinamide + GTP ⇌ Adenosylcobinamidephosphate + H + GDP | cytosol | - | - | -
RXN0653: adenosylcobinamide-phosphate synthase | Adenosylcobyrinatehexaamide + D-1-Aminopropan-2-olO-phosphate + ATP ⇌ Adenosylcobinamidephosphate + H + Orthophosphate + ADP | cytosol | - | - | -
RXN0655: adenosylcobinamide kinase | Adenosylcobinamide + ATP ⇌ Adenosylcobinamidephosphate + H + ADP | cytosol | - | - | -
RXN0657: adenosylcobinamide kinase | Adenosylcobinamidephosphate + H + GTP ⇌ Diphosphate + Adenosine-GDP-cobinamide | cytosol | - | - | -
RXN0658: cobalamin-5-phosphate synthase | alpha-Ribazole + Adenosine-GDP-cobinamide ⇌ Cobamidecoenzyme + H + GMP | cytosol | - | - | -
RXN0650: cob(I)yrinic acid a,c-diamide adenosyltransferase | Cobinamide + H + ATP ⇌ Triphosphate + Adenosylcobinamide | cytosol | - | - | -
RXN0651: cob(I)yrinic acid a,c-diamide adenosyltransferase | Cob(I)yrinatea,cdiamide + ATP ⇌ Triphosphate + Adenosylcobyrinatea,cdiamide | cytosol | - | - | -
RXN0674: adenosylcobinamide amidohydrolase | Adenosylcobyrinatehexaamide + H + (R)-1-Aminopropan-2-ol ⇌ Adenosylcobinamide + H2O | cytosol | - | - | -
RXN0649: cobaltochelatase | Hydrogenobyrinatea,cdiamide + H2O + ATP + Cobaltion ⇌ 4 H + Cob(II)yrinatea,cdiamide + Orthophosphate + ADP | cytosol | - | - | -
RXN0659: cob(II)yrinic acid a,c-diamide reductase | 2 Cob(II)yrinatea,cdiamide + ReducedFMN ⇌ FMN + H + 2 Cob(I)yrinatea,cdiamide | cytosol | - | - | -
RXN1317 | Precorrin3A + H + NADH + Oxygen ⇌ Precorrin3B + H2O + NAD | cytosol | - | - | -
RXN0663: magnesium-protoporphyrin IX monomethyl ester cyclase | H + NADPH + Oxygen + Magnesiumprotoporphyrinmonomethylester → H2O + 13(1)-Hydroxy-magnesium-protoporphyrinIX13-monomethylester + NADP | cytosol | - | - | -
RXN0670: magnesium-protoporphyrin IX monomethyl ester cyclase | H + NADPH + 13(1)-Hydroxy-magnesium-protoporphyrinIX13-monomethylester + Oxygen → 2 H2O + NADP + 13(1)-Oxo-magnesium-protoporphyrinIX13-monomethylester | cytosol | - | - | -
RXN0671: magnesium-protoporphyrin IX monomethyl ester cyclase | NADPH + 13(1)-Oxo-magnesium-protoporphyrinIX13-monomethylester + Oxygen → 2 H2O + NADP + Divinylprotochlorophyllide | cytosol | - | - | -
RXN0635: bacteriochlorophyll synthase, 23 kDa subunit (BchJ) | H + NADPH + Divinylprotochlorophyllide ⇌ Protochlorophyllide + NADP | cytosol | - | - | -
RXN0664: protochlorophyllide reductase iron-sulfur ATP-binding protein | H + H2O + ATP + Protochlorophyllide + Reducedferredoxin ⇌ Chlorophyllidea + Oxidizedferredoxin + Orthophosphate + ADP | cytosol | - | - | -
RXN0624: bacteriochlorophyll/chlorophyll a synthase | Phytyldiphosphate + Chlorophyllidea ⇌ Diphosphate + Chlorophylla | cytosol | - | - | -
RXN0672: chlorophyllide reductase | Chlorophyllidea + H + H2O + ATP + Reducedferredoxin ⇌ Orthophosphate + Oxidizedferredoxin + 3-Vinylbacteriochlorophyllidea + ADP | cytosol | - | - | -
RXN0627 | Bacteriochlorophyllideb + 2 H + Reducedferredoxin ⇌ Bacteriochlorophyllidea + Oxidizedferredoxin | cytosol | - | - | -
RXN0626: bacteriochlorophyll/chlorophyll a synthase | Phytyldiphosphate + Bacteriochlorophyllidea ⇌ Diphosphate + Bacteriochlorophylla | cytosol | - | - | -
RXN0666: chlorophyll synthesis pathway, BchC | Oxidizedferredoxin + 3-Hydroxyethylbacteriochlorophyllidea ⇌ 2 H + Bacteriochlorophyllidea + Reducedferredoxin | cytosol | - | - | -
RXN0673: chlorophyllide reductase | H + H2O + ATP + Reducedferredoxin + 3-Hydroxyethylchlorophyllidea ⇌ Orthophosphate + Oxidizedferredoxin + 3-Hydroxyethylbacteriochlorophyllidea + ADP | cytosol | - | - | -
RXN0665: 2-vinyl bacteriochlorophyllide hydratase | H2O + 3-Vinylbacteriochlorophyllidea → 3-Hydroxyethylbacteriochlorophyllidea | cytosol | - | - | -
RXN0669: 2-vinyl bacteriochlorophyllide hydratase | Chlorophyllidea + H2O ⇌ 3-Hydroxyethylchlorophyllidea | cytosol | - | - | -
RXN1397: magnesium-protoporphyrin IX monomethylester oxidative cyclase (Anaerobic) | H2O + Magnesiumprotoporphyrinmonomethylester → 6 H + Divinylprotochlorophyllide | cytosol | - | - | -
RXN0639 | Hydroxymethylbilane → H2O + UroporphyrinogenI | cytosol | - | - | -
RXN0628: uroporphyrinogen decarboxylase | 4 H + UroporphyrinogenI ⇌ CoproporphyrinogenI + 4 CO2 | cytosol | - | - | -
RXN0637: aminotransferase | 5-Aminolevulinate ⇌ (S)-4-Amino-5-oxopentanoate | cytosol | - | - | -
RXN1284 | H + NADPH + L-Glutamyl-tRNA(Glu) ⇌ (S)-4-Amino-5-oxopentanoate + tRNA(Glu) + NADP | cytosol | - | - | -
RXN0645: cobalt-precorrin-6x reductase | Precorrin6Y + NADP ⇌ Precorrin6X + 3 H + NADPH | cytosol | - | - | -
RXN1318 | ReducedFMN + Oxygen → H2O + Dimethylbenzimidazole + D-Erythrose4-phosphate | cytosol | - | - | -
RXN0668: isopentenyl-diphosphate delta-isomerase | Isopentenyldiphosphate ⇌ Dimethylallyldiphosphate | cytosol | - | - | -
RXN0667: geranylgeranyl hydrogenase | 3 H + Geranylgeranyldiphosphate + 3 NADPH → Phytyldiphosphate + 3 NADP | cytosol | - | - | -
RXN0625: bacteriochlorophyll/chlorophyll a synthase | Phytyldiphosphate + Bacteriochlorophyllideb ⇌ Diphosphate + Bacteriochlorophyllb | cytosol | - | - | -
RXN0660 | N1-(5-Phospho-alpha-D-ribosyl)-5,6-dimethylbenzimidazole + H2O → alpha-Ribazole + Orthophosphate | cytosol | - | - | -